A drug

[Properties]
* Formula: C23H19ClO3S
* Exact mass: 410.0743
* Mol weight: 410.91

[Efficacy]
* Antineoplastic, Matrix metalloproteinase inhibitor

[Targets]
* MMP1
* MMP2
* MMP9

[Pathways of the targets]
* Endocrine resistance (hsa01522)
* Leukocyte transendothelial migration (hsa04670)
* Pathways in cancer (hsa05200)

This drug is Tanomastat (USAN/INN).
KEGG drug D03802

[Classification]
* Target-based classification of drugs > Peptidases and inhibitors > Metallo peptidases > Family M10 > MMP1
* Target-based classification of drugs > Peptidases and inhibitors > Metallo peptidases > Family M10 > MMP2
* Target-based classification of drugs > Peptidases and inhibitors > Metallo peptidases > Family M10 > MMP9

[Comment]
* Treatment of osteoarthritis and in oncology

[Cross-references]
* CAS: 179545-77-8
* PubChem: 17397890
* LigandBox: D03802
